EPC1: pathway-derived functional interactions
Reactome functional interaction network. Organism: Homo sapiens.

- EPC1 acts on [catalysis] H4C1.
- EPC1 is acted on by [expression control] E2F1, YY1.
- EPC1 is functionally linked, without direction, to [same complex, shared input] E2F6, EED, EZH2, RBBP4, RBBP7, SUZ12, TFDP1.
- EPC1 is functionally linked, without direction, to [same complex] ACTB, ACTL6A, BRD8, DMAP1, EP400, ING3, KAT5, MEAF6, MORF4L1, MORF4L2, MRGBP, RUVBL1, RUVBL2, TRRAP, VPS72, YEATS4.